Reaction: 4 H2O + 3 NADP+ + CO2 + 5alpha-Cholest-8-en-3beta-ol <-> 3 H+ + 3 NADPH + 3 O2 + Methostenol (SABIO-RK)